Pathway figure: Biosynthetic pathways
Paper: Mechanistic Elucidation and Establishment of Drying Kinetic Models of Differential Metabolite Regulation in Rheum palmatum During Natural Sun Drying: An Integrated Physiology, Untargeted Metabolomics, and Enzymology Study. Wen Luo, et al. Biology (Basel). 2025 Aug;14(8). PMC12383960, F9
Possible Homo sapiens genes, matched automatically to the figure's text: NAGK

Caption: Biosynthetic pathways. (A) Flavonoid biosynthesis. (B) Tyrosine metabolism. (C) Phenylpropanoid biosynthesis
